Model for metabolic fates of Arg
The mitochondrial connection. Alejandro Tovar-Mendez, et al. Plant Signal Behav. 2008 Dec;3(12):1106-1108. PMC2634469, F2

Model for metabolic fates of Arg. The catabolic route, initiated in mitochondria, is via ARGAH and dOAT, resulting in export of P5C that is converted to cytosolic glutamate. The only route for polyamine production in Arabidopsis is via ADC, which is not localized to the mitochondrion (SUBA database). There is no reported in vitro activity for direct oxidation of polyamines to NO. Polyamine oxidases (DAO and PAO) generate H2O2, either in the apoplast or peroxisome., The relationship between H2O2 and NO is complex. In guard cells H2O2 stimulates production of NO via a cytoplasmic NR (dotted arrow) and NO can conceivably inhibit heme-containing catalases, thereby increasing H2O2 levels (hence, the double-arrow between H2O2 and NO). The complexity of any pathway to NO production from Arg via polyamines leads us to favor a direct Arg to NO conversion. Increased LRF in low-ADC mutants, spe1 and spe2, is also inconsistent with polyamine generation of NO.
